polyoxyethyleneamine
Sphaerechinus granularis, Comparative Toxicogenomics Database, MeSH C054694

Effects on cell and tissue processes:
- polyoxyethyleneamine results in decreased hatching, in Embryo, Nonmammalian (PMID 15694458)
